Complex: IGF1-IGFBP5 complex
Species: Homo sapiens
Database: CORUM
Description: IGFBP-5 has a higher affinity for IGF-II than IGF-I.
Functions: insulin receptor signaling pathway
Cell line: serum
Purification: affinity chromatography technology; coimmunoprecipitation
Reference: PMID 9497324

Subunits (2):
- IGF1 (insulin like growth factor 1): Insulin-like growth factor 1
- IGFBP5 (insulin like growth factor binding protein 5): Insulin-like growth factor-binding protein 5
